Possible Homo sapiens genes, matched automatically to the figure's text: TH, DAP, MAK, APP

Caption: Schematic drawing to illustrate the significant signaling pathways of TW against PAH. (a) Schematic drawing of IL-17 signaling pathway. (b) Schematic drawing of TNF signaling pathway. (c) Schematic drawing of Toll-like receptor signaling pathway. (d) Schematic drawing of apoptosis.
Paper: Utilizing Network Pharmacology and Molecular Docking Integrated Surface Plasmon Resonance Technology to Investigate the Potential Targets and Mechanisms of Tripterygium wilfordii against Pulmonary Artery Hypertension. Shifa Wang, et al. Evid Based Complement Alternat Med. 2022;2022:9862733. PMC9078765, F5
Pathway figure: Utilizing Network Pharmacology and Molecular Docking Integrated Surface Plasmon Resonance Technology to Investigate the Potential Targets and Mechanisms of Tripterygium wilfordii against Pulmonary Artery Hypertension
